# acetyl-CoA:N-hydroxyarylamine O-acetyltransferase
KEGG reaction R04024

Equation
Acetyl-CoA + Hydroxylaminobenzene <=> CoA + N-(Acetyloxy)benzenamine

Compounds
- CoA (C00010, C21H36N7O16P3S)
- Acetyl-CoA (C00024, C23H38N7O17P3S)
- N-(Acetyloxy)benzenamine (C02709, C8H9NO2)
- Hydroxylaminobenzene (C02720, C6H7NO)

Substrate-product pairs
- CoA / Acetyl-CoA (RC00004)
- N-(Acetyloxy)benzenamine / Hydroxylaminobenzene (RC01050)

Enzymes
- N-hydroxyarylamine O-acetyltransferase (EC 2.3.1.118)
